Pathway figure: Melatonin-positive effect in different models of liver injury
Paper: Possible application of melatonin treatment in human diseases of the biliary tract. Leonardo Baiocchi, et al. Am J Physiol Gastrointest Liver Physiol. 2019 Nov 1;317(5):G651-G660. PMC6879895, F2

Caption: Mechanisms of melatonin-positive effect in different models of liver injury. A: melatonin counteracts ischemia-reperfusion injury (IRI) damage both by decreasing the activity of JNK and IkB kinase-α (IKKα) and by direct repression of Toll-like receptor 4 (TLR4) synthesis. B: melatonin reduces arsenic trioxide (As2O3) toxicity stimulation of phosphatidylinositol 3-kinase (PI3K)/protein-chinasi B (Akt) pathway and protects against cadmium (Cd) injury through superoxide dismutase 2 (SOD2) removal of mitochondrial reactive oxygen species (mROS). C: alcohol/matrix metalloproteinase-9 (MMP-9)-mediated cell damage is reversed by melatonin. For details, see text. JNK, c-Jun NH2-terminal kinase.
